Organism: Homo sapiens
Source: KEGG-PC, pathway

Members (10):
- A4GALT, A8K2L2, B3GALNT1, B3GALT5, FUT9, GBGT1, GLA, HEXA, NAGA, ST3GAL1

Category: Glycosphingolipid biosynthesis - globo series